EC 3.1.3.107: amicoumacin phosphatase

Reaction catalysed:
- amicoumacin A 2-phosphate + H2O = amicoumacin A + phosphate
Comments:
- This bacterial enzyme activates the antibiotic amicoumacin A by removing a phosphate group that is added by EC 2.7.1.230.
Class: Hydrolases (EC 3.-.-.-) > Acting on ester bonds (EC 3.1.-.-) > Phosphoric monoester hydrolases (EC 3.1.3.-)
Rhea reactions: amicoumacin A 2-phosphate + H2O = amicoumacin A + phosphate (RHEA:15593)
